Met-enkephalin-Arg-Phe + H2O = L-arginyl-L-phenylalanine + Met-enkephalin
Rhea reaction RHEA:70675

Participants:
- Met-enkephalin-Arg-Phe [Met-enkephalin-Arg-Phe(1+)]: CHEBI:189869; formula C42H57N10O9S, charge 1; SMILES CSCC[C@H](NC(=O)[C@H](Cc1ccccc1)NC(=O)CNC(=O)CNC(=O)[C@@H]([NH3+])Cc1ccc(O)cc1)C(=O)N[C@@H](CCCNC(N)=[NH2+])C(=O)N[C@@H](Cc1ccccc1)C(=O)[O-]
- H2O [water]: CHEBI:15377; formula H2O, charge 0; SMILES O
- L-arginyl-L-phenylalanine [Arg-Phe(1+)]: CHEBI:189870; formula C15H24N5O3, charge 1; SMILES NC(=[NH2+])NCCC[C@H]([NH3+])C(=O)N[C@@H](Cc1ccccc1)C(=O)[O-]
- Met-enkephalin [Met-enkephalin zwitterion]: CHEBI:189868; formula C27H35N5O7S, charge 0; SMILES CSCC[C@H](NC(=O)[C@H](Cc1ccccc1)NC(=O)CNC(=O)CNC(=O)[C@@H]([NH3+])Cc1ccc(O)cc1)C(=O)[O-]
Reaction SMILES (left to right): CSCC[C@H](NC(=O)[C@H](CC1=CC=CC=C1)NC(=O)CNC(=O)CNC(=O)[C@@H]([NH3+])CC1=CC=C(O)C=C1)C(=O)N[C@@H](CCCNC(N)=[NH2+])C(=O)N[C@@H](CC1=CC=CC=C1)C(=O)[O-].[H]O[H]>>NC(=[NH2+])NCCC[C@H]([NH3+])C(=O)N[C@@H](CC1=CC=CC=C1)C(=O)[O-].CSCC[C@H](NC(=O)[C@H](CC1=CC=CC=C1)NC(=O)CNC(=O)CNC(=O)[C@@H]([NH3+])CC1=CC=C(O)C=C1)C(=O)[O-]
Status: approved, chemically balanced.

Enzymes curated in Swiss-Prot (9 proteins, 9 organisms):
- Mus musculus (Mouse): Ace, Angiotensin-converting enzyme (P09470; physiological direction left-to-right; experimental; PMID:35201898)
- Rattus norvegicus (Rat): Ace, Angiotensin-converting enzyme (P47820; physiological direction left-to-right; experimental; PMID:20487892)
- Bos taurus (Bovine): ACE, Angiotensin-converting enzyme (P12820; physiological direction left-to-right; by similarity)
- Gallus gallus (Chicken): ACE, Angiotensin-converting enzyme (Q10751; physiological direction left-to-right; by similarity)
- Homo sapiens (Human): ACE, Angiotensin-converting enzyme (P12821; physiological direction left-to-right; by similarity)
- Mesocricetus auratus (Golden hamster): Ace, Angiotensin-converting enzyme (Q50JE5; physiological direction left-to-right; by similarity)
- Oryctolagus cuniculus (Rabbit): ACE, Angiotensin-converting enzyme (P12822; physiological direction left-to-right; by similarity)
- Pan troglodytes (Chimpanzee): ACE, Angiotensin-converting enzyme (Q9GLN7; physiological direction left-to-right; by similarity)
- Sus scrofa (Pig): ACE, Angiotensin-converting enzyme (F1RRW5; physiological direction left-to-right; by similarity)

Literature: PMID:35201898, PMID:20487892
